# FHOD1 (formin homology 2 domain containing 1)

Organism: Homo sapiens
Source: PhosphoSitePlus regulatory sites

Modified sites with a known effect (5):
- Y99 phosphorylation: REMLEGFyEEISKGR | domain Formin_GBD_N | function: activity, induced; intracellular localization | process: cell motility, induced; cell adhesion, induced; cytoskeletal reorganization | note: induce actin polymerization | PMID 24331927
- S498 phosphorylation: PAARTPQsPAPCVLL | function: intracellular localization | process: cytoskeletal reorganization | note: F-actin bundling and nuclear movement | PMID 31794718
- S1131 phosphorylation: AARERKRsRGNRKSL | function: activity, induced | process: cytoskeletal reorganization; cell growth, altered | protein binding: FHOD1 (disrupted) | note: autoinhibitory interaction between C- and N-terminal part of FHOD1 is attenuated in S1130D/S1136D/T1140D triple mutant | PMID 18239683; 21106951
- S1137 phosphorylation: RSRGNRKsLRRTLKS | function: activity, induced | process: cytoskeletal reorganization; cell growth, altered | protein binding: FHOD1 (disrupted) | note: autoinhibitory interaction between C- and N-terminal part of FHOD1 is attenuated in S1130D/S1136D/T1140D triple mutant | PMID 18239683; 21106951
- T1141 phosphorylation: NRKSLRRtLKSGLGD | function: activity, induced | process: cell motility, induced; cell adhesion, induced; cytoskeletal reorganization; cell growth, altered | protein binding: FHOD1 (disrupted) | note: autoinhibitory interaction between C- and N-terminal part of FHOD1 is attenuated in S1130D/S1136D/T1140D triple mutant; induce actin polymerization | PMID 18239683; 21106951; 24331927

Protein type: Actin-binding
UniProt: Q9Y613
